bis(2-ethylhexyl)phthalate esterase
Rhea reaction RHEA:15529

Enzyme classification: EC 3.1.1.60, bis(2-ethylhexyl)phthalate esterase
Equation: bis(2-ethylhexyl)phthalate + H2O = 2-ethylhexan-1-ol + 2-ethylhexyl phthalate + H(+)
Left side:
- bis(2-ethylhexyl)phthalate [bis(2-ethylhexyl) phthalate]: CHEBI:17747; formula C24H38O4, charge 0; SMILES CCCCC(CC)COC(=O)c1ccccc1C(=O)OCC(CC)CCCC
- H2O [water]: CHEBI:15377; formula H2O, charge 0; SMILES O
Right side:
- 2-ethylhexan-1-ol: CHEBI:16011; formula C8H18O, charge 0; SMILES CCCCC(CC)CO
- 2-ethylhexyl phthalate [mono(2-ethylhexyl) phthalate(1−)]: CHEBI:58071; formula C16H21O4, charge -1; SMILES CCCCC(CC)COC(=O)c1ccccc1C(=O)[O-]
- H(+) [hydron]: CHEBI:15378; formula H, charge 1; SMILES [H+]
Reaction SMILES (left to right): CCCCC(CC)COC(=O)C1=CC=CC=C1C(=O)OCC(CC)CCCC.[H]O[H]>>CCCCC(CC)CO.CCCCC(CC)COC(=O)C1=CC=CC=C1C(=O)[O-].[H+]
Status: approved, chemically balanced.
Gene Ontology function: GO:0047709 bis(2-ethylhexyl)phthalate esterase activity
Cross-references: MetaCyc BIS2-ETHYLHEXYLPHTHALATE-ESTERASE-RXN; KEGG R04202
Specific form of: a carboxylic ester + H2O = an alcohol + a carboxylate + H(+) (RHEA:21164)

Literature: PMID:6468391
